A drug

## Properties
  Formula: C23H21F4NO3S2
  Exact mass: 499.0899
  Mol weight: 499.54

## Efficacy
  Antidiabetic

## Targets
  NR1C (PPAR)

## Pathways of the targets
  PPAR signaling pathway (hsa03320)
  Insulin resistance (hsa04931)

## Interactions
  Drug interaction

## Class
  Antidiabetic agent
  DG01685  Insulin sensitizer
  DG01795  PPAR gamma agonist
  DG01732  Non-thiazolidinedione type PPAR agonist

Name of this drug: Sodelglitazar (USAN)
KEGG drug D06647

## Classification
  Drug groups > Antidiabetic agent > DG01685  Insulin sensitizer > DG01795  PPAR gamma agonist > DG01732  Non-thiazolidinedione type PPAR agonist
  Target-based classification of drugs > Nuclear receptors > Thyroid hormone like receptors > Peroxisome proliferator-activated receptor (PPAR) > NR1C (PPAR)

## Comment
  Treatment of type 2 diabetes

## Cross-references
  CAS: 447406-78-2
  PubChem: 47208298
  LigandBox: D06647
